fatty acid beta-oxidation I

Organism: Homo sapiens
Source: HumanCyc (Pathway Commons 12) FAO-PWY

Aerobic pathway Although enzymes of the pathway handle both short and long chain fatty acids, it is the long chain compounds that induce the enzymes of the pathway. Each turn of the cycle removes two carbon atoms until only two or three remain. When even-numbered fatty acids are broken down, a two-carbon compound remains, acetylCoA. When odd number fatty acids are broken down, a three-carbon residue results, propionylCoA. This is further catabolized by the reactions of proprionate catabolism. Unsaturated fatty acids, with cis double bonds located at odd-numbered carbon atoms, enter the main pathway of saturated fatty acid degradation by converting related metabolites of cis configuration and D stereoisomers, derived from breakdown of unsaturated fatty acids, to the trans- or L isomers of saturated fatty acid breakdown by an isomerase and an epimerase, respectively. When cis double bonds are located at even-numbered carbon atoms, such as linoleic acid (cis,cis(9,12)-octadecadienoic acid), after the fatty acid is degraded to the ten carbon stage an extra step is required to deal with the resulting compound, trans,δ(2)-cis,δ(4)decadienoyl-CoA. The enzyme 2,4-dienoyl-CoA reductase, E.C. 1.3.1.34, converts this to trans,δ(2)decenoyl-CoA which enters the normal cycle at the point of the isomerase.
Evidence (PubMed): 12535077

Steps in order:

Step 1: a 2,3,4-saturated fatty acid + ATP + coenzyme A → a 2,3,4-saturated fatty acyl CoA + AMP + diphosphate
Inputs: ATP + coenzyme A + a 2,3,4-saturated fatty acid
Outputs: diphosphate + AMP + a 2,3,4-saturated fatty acyl CoA
Compartment: cytosol
Catalyst: long-chain-fatty-acid--CoA ligase 1 (ACSL1) | FATP-2 (SLC27A2) [peroxisomal membrane] | LACS 3 (ACSL3) | LACS 6 (ACSL6) | hBG1 (ACSBG1) | LACS 5 (ACSL5) | LACS 4 (ACSL4) | fatty-acid-Coenzyme A ligase, long-chain 6 | Long-chain-fatty-acid--CoA ligase ACSBG2 (EC 6.2.1.3)
Where:
  a 2,3,4-saturated fatty acid = 2,3,4-saturated fatty acid(1-)
  a 2,3,4-saturated fatty acyl CoA = 2,3,4-saturated fatty acyl CoA(4-)
Evidence (PubMed): 10548543, 10198260
Leads to: step 2

Step 2: a 2,3,4-saturated fatty acyl CoA + an oxidized electron-transfer flavoprotein → a trans-2-enoyl-CoA + a reduced electron-transfer flavoprotein
Inputs: an oxidized electron-transfer flavoprotein + a 2,3,4-saturated fatty acyl CoA [cytosol]
Outputs: a trans-2-enoyl-CoA [cytosol] + a reduced electron-transfer flavoprotein
EC 1.3.8.-
Where:
  a trans-2-enoyl-CoA = trans-2-enoyl-CoA
Leads to: step 4

Step 3: a cis-3-enoyl-CoA → a trans-2-enoyl-CoA
Inputs: a cis-3-enoyl-CoA
Outputs: a trans-2-enoyl-CoA
Compartment: cytosol
Catalyst: peroxisomal bifunctional enzyme PBE PBFE (HS17054-MONOMER) | PBE (EHHADH) [peroxisome] | 3,2-trans-enoyl-CoA isomerase, mitochondrial (ECI1) [mitochondrion] | peroxisomal bifunctional enzyme PBE PBFE (HS15845-MONOMER) | DRS-1 (ECI2) [peroxisome] (EC 5.3.3.8)
Where:
  a cis-3-enoyl-CoA = cis-3-enoyl-CoA
Leads to: step 4

Step 4: a trans-2-enoyl-CoA + H2O → a (3S)-3-hydroxyacyl-CoA
Inputs: a trans-2-enoyl-CoA + H2O
Outputs: a (3S)-3-hydroxyacyl-CoA
Compartment: cytosol
Catalyst: PBE (EHHADH) [peroxisome] | peroxisomal bifunctional enzyme PBE PBFE (HS15845-MONOMER) | SCEH (ECHS1) [mitochondrion] | Long chain 3-hydroxyacyl-CoA dehydrogenase (HADHA) [mitochondrion] | peroxisomal bifunctional enzyme PBE PBFE (HS17054-MONOMER) (EC 4.2.1.17)
Where:
  a (3S)-3-hydroxyacyl-CoA = (S)-3-hydroxyacyl-CoA
Leads to: step 6

Step 5: a (3R)-3-hydroxyacyl-CoA → a (3S)-3-hydroxyacyl-CoA
Inputs: a (3R)-3-hydroxyacyl-CoA
Outputs: a (3S)-3-hydroxyacyl-CoA
Compartment: cytosol
EC 5.1.2.3
Where:
  a (3R)-3-hydroxyacyl-CoA = (R)-3-hydroxyacyl-CoA
Leads to: step 6

Step 6: a (3S)-3-hydroxyacyl-CoA + NAD+ → a 3-oxoacyl-CoA + NADH + H+
Inputs: NAD+ + a (3S)-3-hydroxyacyl-CoA
Outputs: a 3-oxoacyl-CoA + NADH + H+
Compartment: cytosol
Catalyst: PBE (EHHADH) [peroxisome] | peroxisomal bifunctional enzyme PBE PBFE (HS15845-MONOMER) | peroxisomal bifunctional enzyme PBE PBFE (HS17054-MONOMER) | 3-hydroxyacyl-CoA dehydrogenase type-2 (HSD17B10) [plasma membrane] | HCDH (HADH) [mitochondrion] (EC 1.1.1.35)
Peroxisomal enoyl-Coenzyme A; hydratase:3-hydroxyacyl Coenzyme A dehydrogenase, functions in the peroxisomal beta-oxidation pathway (PMID 11125071)
Where:
  a 3-oxoacyl-CoA = 3-oxo-fatty acyl-CoA
Evidence (PubMed): 11451959, 8188243
Leads to: step 7

Step 7: a 3-oxoacyl-CoA + coenzyme A → a 2,3,4-saturated fatty acyl CoA + acetyl-CoA
Inputs: a 3-oxoacyl-CoA + coenzyme A
Outputs: acetyl-CoA + a 2,3,4-saturated fatty acyl CoA
Reversible.
Compartment: cytosol
Catalyst: T1 | peroxisomal 3-ketoacyl-CoA thiolase | trifunctional enzyme beta subunit, mitochondrial precursor (HADHB) [mitochondrion] (EC 2.3.1.16)
Where:
  T1 = complex of 4 T1 (ACAA2)
  peroxisomal 3-ketoacyl-CoA thiolase = complex of 2 3-ketoacyl-CoA thiolase, peroxisomal (ACAA1)
Evidence (PubMed): 18371312, 11330072

Genes (21): ACAA1, ACAA2, ACSBG1, ACSBG2, ACSL1, ACSL3, ACSL4, ACSL5, ACSL6, ECHS1, ECI1, ECI2, EHHADH, HADH, HADHA, HADHB, HS15845-MONOMER, HS17054-MONOMER, HSD17B10, SLC27A2, fatty-acid-Coenzyme A ligase, long-chain 6